Pathway figure: Illustrates different hormone combinations affect TCA cycle, MVA pathway and saponin synthesis pathway in P
Paper: The effects of different hormone combinations on the growth of Panax notoginseng anther callus based on metabolome analysis. Saiying Yu, et al. Front Plant Sci. 2024;15(NA). PMC11667561, F12

Caption: Illustrates different hormone combinations affect TCA cycle, MVA pathway and saponin synthesis pathway in P. notoginseng anther callus through PnARF-3 and PnCRF-3. Different hormone combinations affect the expression levels of PnARF-3 and PnCRF-3 in the callus, and overexpression of PnARF-3 and PnCRF-3 leads to a reduction in the entry of Acetyl-CoA into the TCA cycle. This results in decreased ATP synthesis and a slower growth rate. Concurrently, more Acetyl-CoA is directed into the MVA pathway, which promotes the synthesis of IPP and enhances saponin accumulation. In the figure, the blue box represents the TCA cycle, while the red box highlights the MVA pathway and saponin synthesis pathway
